MNXR108189: 5,10-methenyltetrahydromethanopterin 10-hydrolase (decyclizing)

Reaction: 5-Formyl-5,6,7,8-tetrahydromethanopterin (MNXM162740) = 2 H(+) (MNXM1) + 5,10-methenyl-5,6,7,8-tetrahydromethanopterin (MNXM740011) + H2O (WATER)
Mass and charge balanced.
Compounds:
- 5-Formyl-5,6,7,8-tetrahydromethanopterin (MNXM162740; keggC:C01274), C31H45N6O17P, charge 0, SMILES C[C@@H]1NC2=C(C(=O)NC(N)=N2)N(C=O)[C@H]1[C@@H](C)NC1=CC=C(C[C@H](O)[C@H](O)[C@H](O)CO[C@H]2O[C@H](COP(=O)(O)O[C@@H](CCC(=O)O)C(=O)O)[C@@H](O)[C@H]2O)C=C1
- H(+) (MNXM1; mnx:PROTON), H, charge 1, SMILES [H+]
- 5,10-methenyl-5,6,7,8-tetrahydromethanopterin (MNXM740011; chebi:58337), C31H41N6O16P, charge -2, SMILES C[C@@H]1NC2=C(C(=O)NC(N)=N2)[N+]2=CN(C3=CC=C(C[C@H](O)[C@H](O)[C@H](O)CO[C@H]4O[C@H](COP(=O)([O-])O[C@@H](CCC(=O)[O-])C(=O)[O-])[C@@H](O)[C@H]4O)C=C3)[C@H](C)[C@@H]12
- H2O (WATER; mnx:WATER), H2O, charge 0, SMILES [H]O[H]
EC numbers: 3.5.4.27 (methenyltetrahydromethanopterin cyclohydrolase)

The same reaction in each source database:
- BiGG MTSPC: H2O H2O + Methenyl-tetrahydrosarcinapterin = H+ + Formyltetrahydrosarcinapterin
- KEGG R03464 (5,10-methenyltetrahydromethanopterin 10-hydrolase (decyclizing)): 5,10-Methenyltetrahydromethanopterin + H2O <=> 5-Formyl-5,6,7,8-tetrahydromethanopterin + H+
- MetaCyc 3.5.4.27-RXN: 5,10-methenyltetrahydromethanopterin + H2O <=> H+ + 5-formyl-tetrahydromethanopterin
- Rhea 19053: 5,10-methenyl-5,6,7,8-tetrahydromethanopterin + H2O = N(5)-formyl-5,6,7,8-tetrahydromethanopterin + H(+)
- ModelSEED rxn02480 (5,10-Methenyltetrahydromethanopterin 10-hydrolase (decyclizing); 5,10-methenyltetrahydromethanopterin 10-hydrolase (decyclizing); 5,10-methenyltetrahydromethanopterin cyclohydrolase; N5,N10-methenyltetrahydromethanopterin cyclohydrolase; R03464; methenyl-H4MPT cyclohydrolase; methenyltetrahydromethanopterin cyclohydrolase): H2O + 5,10-Methenyltetrahydromethanopterin = H+ + 5-Formyl-H4MPT
- ModelSEED rxn37980 (3.5.4.27-RXN.e; 5,10-Methenyltetrahydromethanopterin 10-hydrolase (decyclizing); 5,10-methenyltetrahydromethanopterin 10-hydrolase (decyclizing); 5,10-methenyltetrahydromethanopterin cyclohydrolase; N5,N10-methenyltetrahydromethanopterin cyclohydrolase; methenyl-H4MPT cyclohydrolase; methenyltetrahydromethanopterin cyclohydrolase): H2O + 5,10-Methenyltetrahydromethanopterin = H+ + 5-Formyl-H4MPT
- VMH MTTH4MPTH: Water + 5,10-Methenyl-5,6,7,8-tetrahydromethanopterin => h + N(5)-formyl-5,6,7,8-tetrahydromethanopterin
